Peptidoglycan biosynthesis in Tropheryma whipplei (strain TW08/27) (Whipple's bacillus)

Class: Cell wall biogenesis

Member: D-alanine--D-alanine ligase, gene ddl (TW257), UniProt Q83I36, EC 6.3.2.4
  2 D-alanine + ATP = D-alanyl-D-alanine + ADP + phosphate + H(+) [RHEA:11224]
  Cofactors: Mg(2+), Mn(2+)
  Location: Cytoplasm
  Function: Cell wall formation.
  Evidence for the pathway: by sequence model
Member: Phospho-N-acetylmuramoyl-pentapeptide-transferase, gene mraY (TW546), UniProt Q83HJ8, EC 2.7.8.13
  UDP-N-acetyl-alpha-D-muramoyl-L-alanyl-gamma-D-glutamyl-meso-2,6-diaminopimeloyl-D-alanyl-D-alanine + di-trans,octa-cis-undecaprenyl phosphate = di-trans,octa-cis-undecaprenyl diphospho-N-acetyl-alpha-D-muramoyl-L-alanyl-D-glutamyl-meso-2,6-diaminopimeloyl-D-alanyl-D-alanine + UMP [RHEA:28386]
  Cofactors: Mg(2+)
  Location: Cell membrane; Multi-pass membrane protein
  Evidence for the pathway: by sequence model
Member: UDP-N-acetylenolpyruvoylglucosamine reductase, gene murB (TW734), UniProt Q83HA7, EC 1.3.1.98
  UDP-N-acetyl-alpha-D-muramate + NADP(+) = UDP-N-acetyl-3-O-(1-carboxyvinyl)-alpha-D-glucosamine + NADPH + H(+) [RHEA:12248]
  Cofactors: FAD
  Location: Cytoplasm
  Evidence for the pathway: by sequence model
Member: UDP-N-acetylmuramoylalanine--D-glutamate ligase, gene murD (TW544), UniProt Q83HK0, EC 6.3.2.9
  UDP-N-acetyl-alpha-D-muramoyl-L-alanine + D-glutamate + ATP = UDP-N-acetyl-alpha-D-muramoyl-L-alanyl-D-glutamate + ADP + phosphate + H(+) [RHEA:16429]
  Location: Cytoplasm
  Function: Cell wall formation. Catalyzes the addition of glutamate to the nucleotide precursor UDP-N-acetylmuramoyl-L-alanine (UMA).
  Evidence for the pathway: by sequence model
Member: UDP-N-acetylmuramyl-tripeptide synthetase, gene murE (TW545), UniProt Q83HJ9, EC 6.3.2.-
  Location: Cytoplasm
  Function: Catalyzes the addition of an amino acid to the nucleotide precursor UDP-N-acetylmuramoyl-L-alanyl-D-glutamate (UMAG) in the biosynthesis of bacterial cell-wall peptidoglycan.
  Evidence for the pathway: by sequence model
Member: UDP-N-acetylglucosamine--N-acetylmuramyl-(pentapeptide) pyrophosphoryl-undecaprenol N-acetylglucosamine transferase, gene murG (TW542), UniProt Q83HK1, EC 2.4.1.227
  di-trans,octa-cis-undecaprenyl diphospho-N-acetyl-alpha-D-muramoyl-L-alanyl-D-glutamyl-meso-2,6-diaminopimeloyl-D-alanyl-D-alanine + UDP-N-acetyl-alpha-D-glucosamine = di-trans,octa-cis-undecaprenyl diphospho-[N-acetyl-alpha-D-glucosaminyl-(1->4)]-N-acetyl-alpha-D-muramoyl-L-alanyl-D-glutamyl-meso-2,6-diaminopimeloyl-D-alanyl-D-alanine + UDP + H(+) [RHEA:31227]
  Location: Cell membrane; Peripheral membrane protein; Cytoplasmic side
  Function: Cell wall formation. Catalyzes the transfer of a GlcNAc subunit on undecaprenyl-pyrophosphoryl-MurNAc-pentapeptide (lipid intermediate I) to form undecaprenyl-pyrophosphoryl-MurNAc-(pentapeptide)GlcNAc (lipid intermediate II).
  Evidence for the pathway: by sequence model
